# IL20RA
Organism: Homo sapiens
Identifier: Q9UHF4
Protein name: Interleukin-20 receptor subunit alpha

Regulation collected from pathway and interaction resources:
IL19 (Interleukin-19) activates IL20RA [CellCall, CellTalkDB, Fantom5, Guide2Pharma, HPMR, HPRD, Kirouac2010, Ramilowski2015, SIGNOR, SignaLink3, UniProt, Wang, connectomeDB2020, iTALK; PMID 1297448111564760, 12974481, 11564763, 12, 17208301, 18988627, 23331499]
IL20 (Interleukin-20) activates IL20RA [CellCall, CellTalkDB, Fantom5, Guide2Pharma, HINT, HPMR, HPRD, IntAct, Lit-BM-17, Ramilowski2015, STRING, SignaLink3, UniProt, Wang, connectomeDB2020, iTALK; PMID 11163236, 12351624, 12974481, 14580208, 22802649, 17208301, 23331499]
IL24 (Interleukin-24) activates IL20RA [CellCall, CellTalkDB, Fantom5, Guide2Pharma, HPMR, HPRD, Ramilowski2015, SignaLink3, UniProt, Wang, connectomeDB2020, iTALK; PMID 12974481, 11706020, 12, 17208301, 23331499]
IL26 (Interleukin-26) activates IL20RA [CellTalkDB, Fantom5, InnateDB, SIGNOR, STRING, SignaLink3, connectomeDB2020, iTALK; PMID 14764663, 15178681, 17208301, 23106140, 23331499]
IL22 (Interleukin-22) activates IL20RA [SignaLink3; PMID 17208301, 23331499]
MOG (Myelin-oligodendrocyte glycoprotein) acts on IL20RA [Cellinker; PMID 32589946]
NRP2 (Neuropilin-2) acts on IL20RA [Cellinker; PMID 32589946]
Signalling regulators without a cited paper, each inhibits IL20RA: CBL, CBLB, CBLC, PTPN6, SOCS1, SOCS2, SOCS3, SOCS4, SOCS5, SOCS7 [Wang]
AR (Androgen receptor) regulates transcription of IL20RA [HTRIdb; PMID 20610535]
Binding partners, no direction known: IL20RB [HINT, HPMR, InnateDB, Lit-BM-17; PMID 22802649, 11163236, 11706020, 22232181]

Intercellular roles and location: adhesion, cell adhesion, cell surface, extracellular, intracellular, plasma membrane, plasma membrane transmembrane, receptor, transmembrane, transmembrane predicted
SignaLink pathways: JAK/STAT